# GlcC regulon

Organism: Burkholderia xenovorans LB400
Source: RegPrecise 3
Regulator type: Transcription factor
Regulation mode: activator (repressor)
Size: 6 genes in 2 operons
Method: comparative genomics reconstruction; positions are relative to the first gene's start codon

Regulated operons:
- glcC. Sites: AGTGGTCGTACCAGT at -136 (score 5.8); AGTGGTCGTACCAGT at -27 (score 5.8). Genes: glcC (Bxe_A2218): Glycolate utilization operon transcriptional activator GlcC.
- glcD-glcE-glcF-glcG-glcB. Sites: ACTGGTACGACCACT at -255 (score 4.9); ACTGGTACGACCACT at -146 (score 4.9). Genes: glcD (Bxe_A2219): Glycolate dehydrogenase (EC 1.1.99.14), subunit GlcD; glcE (Bxe_A2220): Glycolate dehydrogenase (EC 1.1.99.14), FAD-binding subunit GlcE; glcF (Bxe_A2221): Glycolate dehydrogenase (EC 1.1.99.14), iron-sulfur subunit GlcF; glcG (Bxe_A2222): Hypothetical protein GlcG in glycolate utilization operon; glcB (Bxe_A2223): Malate synthase G (EC 2.3.3.9).

Biological process: Glycolate utilization
Effector: Glycolate
Regulator family: GntR/Others
Regulator locus tag: Bxe_A2218
Regulog: GlcC - Burkholderia
